MNXR162090: Phospholipid: diacylglycerol acyltransferase (16:0/16:0/16:0)

Reaction: 1-18:2(9Z,12Z)-2-lysophosphatidylethanolamine (MNXM1091656) + Triacylglycerol (16:0/16:0/16:0) (MNXM1094173) = Phosphatidylethanolamine(18:2(9Z,12Z)/16:0) (MNXM1093889) + 1,2-dihexadecanoyl-sn-glycerol (MNXM3132)
Not balanced or not checked.
Compounds:
- 1-18:2(9Z,12Z)-2-lysophosphatidylethanolamine (MNXM1091656; biggM:1agpe182)
- Triacylglycerol (16:0/16:0/16:0) (MNXM1094173; biggM:tag160160160)
- Phosphatidylethanolamine(18:2(9Z,12Z)/16:0) (MNXM1093889; biggM:pe182n6160)
- 1,2-dihexadecanoyl-sn-glycerol (MNXM3132; chebi:82929), C35H68O5, charge 0, SMILES CCCCCCCCCCCCCCCC(=O)OC[C@H](CO)OC(=O)CCCCCCCCCCCCCCC

The same reaction in each source database:
- BiGG PLDAGAT_PALM_PALM_PALM_PE_16_c (Phospholipid: diacylglycerol acyltransferase (16:0/16:0/16:0)): 1-18:2(9Z,12Z)-2-lysophosphatidylethanolamine + Triacylglycerol (16:0/16:0/16:0) = 1,2-Diacyl-sn-glycerol (dihexadecanoyl, n-C16:0) + Phosphatidylethanolamine(18:2(9Z,12Z)/16:0)
